SCF-Cdc4 ubiquitin ligase complex
Organism: Saccharomyces cerevisiae S288C
Complex Portal accession: CPX-3234
Assembly: Heteropentamer

SCF-Cdc4 is a member of the SCF (Skp1-Cullin-F-box) E3 ubiquitin ligase family, in which the F-box protein, Cdc4, forms the substrate recognition subunit. It is required for both G1/S and G2/M cell cycle transitions, when it ubiquitinates and targets to degradation its substrates such as SIC1, FAR1, CLN1/2 and CLB6. The active complex may be a homodimer.

Gene Ontology: G1/S transition of mitotic cell cycle (GO:0000082); G2/M transition of mitotic cell cycle (GO:0000086); ubiquitin-dependent protein catabolic process (GO:0006511); SCF ubiquitin ligase complex (GO:0019005); ubiquitin protein ligase activity (GO:0061630)

Components:
- CDC4 (Cell division control protein 4, UniProt P07834), 1 copy
- CDC34 (Ubiquitin-conjugating enzyme E2-34 kDa, UniProt P14682), 1 copy
- SKP1 (Suppressor of kinetochore protein 1, UniProt P52286), 1 copy
- HRT1 (RING-box protein HRT1, UniProt Q08273), 1 copy
- CDC53 (Cell division control protein 53, UniProt Q12018), 1 copy

EC: 6.3.2.19
PDB structures: 3mks, 1nex
Evidence: biological system reconstruction evidence based on inference from background scientific knowledge used in manual assertion (ECO:0005547)
References: PMID 9346238, PMID 15571813, PMID 15688063